Caption: eNOS uncoupling and Dysregulation of EC metabolism. BH4, NADPH, and CoQ10 are essential cofactors for eNOS coupling and synthesis of nitric oxide (NO). With the reduction in the levels of arginine and/or folate, BH4 may result in eNOS uncoupling, which in turn results in ROS formation by eNOS (instead of NO). This eventually leads to disruption of EC metabolism. Reduction in arginine reduces formation of citrulline, which results in electron that is released from NADPH to be transferred to O2 molecules resulting in superoxide () formation. Furthermore, asymmetric dimethylarginine (ADMA) causes a reduction in eNOS activity by competing with arginine for eNOS binding. ADMA synthesis from methylation of L-arginine by methyldonor S-adenosylmethionine (SAM) in the one-carbon metabolism is shown (in green). RhoA also plays a role in eNOS inhibition by degrading eNOS mRNA transcripts. Geranylgeranyl pyrophosphate (GGPP) and farnesyl pyrophosphate (FPP) from the mevalonate pathway (in yellow) are needed for RhoA prenylation. HMG-CoA, hydroxymethylglutaryl coenzyme A; HMGR, 3-hydroxy-3-methylglutaryl-CoA reductase; MET, methionine; MTHFR, methylenetetrahydrofolate reductase; SMA, S-adenosylmethionine; C0Q10, coenzyme Q10; ADMA, asymmetrical dimethyl arginine; NADPH, nicotinamide adenine dinucleotide phosphate; THF, tetrahydrofolate; PPP, pentose phosphate pathway; meTHF; 5,10-methylene-methyltetrahydrofolate; GTPCH, GTP cyclohydrolase; BH4, tetrahydrobiopterin; FPP, farnesylpyrophosphate; NOX, NADPH oxidase; Acetyl-CoA, acetyl-coenzyme A; hCYS, homocysteine; mTHF, 5 methyltetrahydrofolate; DHF, dihydrofolate; GGPP, geranylgeranyl pyrophosphate; HMGS, 3-hydroxy-3-methylglutaryl-CoA synthase; DHFR, dihydrofolate reductase; BH2, 7,8dihydrobiopterin; NO, nitric oxide; eNOS, endothelial nitric oxide synthase.
Paper: The Relationship Between Reactive Oxygen Species and Endothelial Cell Metabolism. Raid Alhayaza, et al. Front Chem. 2020;8:592688. PMC7732658, F9
Pathway figure: eNOS uncoupling and Dysregulation of EC metabolism
